Regulon: IlvY regulon
Organism: Shewanella denitrificans OS217
Source: RegPrecise 3
Regulator type: Transcription factor
Regulation mode: activator (repressor)
Size: 2 genes in 2 operons
Method: comparative genomics reconstruction; positions are relative to the first gene's start codon
Biological process: Branched-chain amino acid biosynthesis
Effector: Acetohydroxybutyrate; 2-Acetolactate
Regulator family: LysR
Regulator locus tag: Sden_3416
Regulog: IlvY - Shewanellaceae

Regulated operons:
Operon ilvC
  Sites: ATTGCAAAAAACGCAAC at -199 (score 5); ATATCATTTTAAGCAAT at -168 (score 4.9)
  ilvC (Sden_3415): Ketol-acid reductoisomerase (EC 1.1.1.86)
Operon ilvY
  Sites: ATTGCTTAAAATGATAT at -92 (score 4.9); GTTGCGTTTTTTGCAAT at -61 (score 5)
  ilvY (Sden_3416): HTH-type transcriptional regulator IlvY
